MNXR185055: reaction in the MetaNetX namespace

Reaction: 3 H(+) (MNXM1) + 2 2,4,6-tribromophenol (MNXM34484) + 4 Reduced-ferredoxins (MNXM681091) + O2 (MNXM735438) = 4 Oxidized-ferredoxins (MNXM588581) + bromide (MNXM740736) + 2,6-dibromo-4-(2,4,6-tribromophenoxy)phenol (MNXM818698) + 2 H2O (WATER)
Mass and charge balanced.

The same reaction in each source database:
- ModelSEED rxn43272: O2 + 4 H+ + 2 2,4,6-Tribromophenol + 4 Reduced-ferredoxins = 2 H2O + HBr + 4 Oxidized-ferredoxins + 2,6-dibromo-4-(2,4,6-tribromophenoxy)phenol
